Organism: Cupriavidus necator (strain ATCC 17699 / DSM 428 / KCTC 22496 / NCIMB 10442 / H16 / Stanier 337) (Ralstonia eutropha)

Sub-pathway: L-methionine from L-homocysteine (MetE route)
Step 1 of 1: 5-methyltetrahydropteroyltriglutamate--homocysteine methyltransferase, gene metE (H16_B1581), UniProt Q0K0V6, EC 2.1.1.14
  5-methyltetrahydropteroyltri-L-glutamate + L-homocysteine = tetrahydropteroyltri-L-glutamate + L-methionine [RHEA:21196]
  Cofactors: Zn(2+)
  Evidence for the pathway: by sequence model

Sub-pathway: O-succinyl-L-homoserine from L-homoserine
Step 1 of 1: Homoserine O-succinyltransferase, gene metXS (H16_A0211), UniProt Q0KF58, EC 2.3.1.46
  L-homoserine + succinyl-CoA = O-succinyl-L-homoserine + CoA [RHEA:22008]
  Location: Cytoplasm
  Evidence for the pathway: by sequence model

Pathway: L-methionine biosynthesis via de novo pathway (amino-acid biosynthesis) in Cupriavidus necator (strain ATCC 17699 / DSM 428 / KCTC 22496 / NCIMB 10442 / H16 / Stanier 337) (Ralstonia eutropha).
